microRNA: hsa-miR-1913
Species: Homo sapiens
Database: miRTarBase
Content: experimentally tested microRNA to target interactions; genes are those of the organism named

Weak evidence from CLASH, PMID 23622248 (1):
- SRSF4 (serine and arginine rich splicing factor 4)

Weak evidence from HITS-CLIP, PMID 19536157 (26):
- CABP4 (calcium binding protein 4)
- CAMKV (CaM kinase like vesicle associated)
- CCNQ (cyclin Q)
- CHD4 (chromodomain helicase DNA binding protein 4)
- COL14A1 (collagen type XIV alpha 1 chain)
- FADS1 (fatty acid desaturase 1)
- FAM107A (family with sequence similarity 107 member A)
- GDF11 (growth differentiation factor 11)
- GGA1 (golgi associated, gamma adaptin ear containing, ARF binding protein 1)
- INSIG1 (insulin induced gene 1)
- ITPR2 (inositol 1,4,5-trisphosphate receptor type 2)
- KLHL11 (kelch like family member 11)
- LRRC20 (leucine rich repeat containing 20)
- MEF2D (myocyte enhancer factor 2D)
- MFSD6 (major facilitator superfamily domain containing 6)
- NTN1 (netrin 1)
- PEX16 (peroxisomal biogenesis factor 16)
- PTGS1 (prostaglandin-endoperoxide synthase 1)
- RAB11B (RAB11B, member RAS oncogene family)
- SAPCD2 (suppressor APC domain containing 2)
- SEC24B (SEC24 homolog B, COPII component)
- SLC22A12 (solute carrier family 22 member 12)
- TGFA (transforming growth factor alpha)
- TMEM184A (transmembrane protein 184A)
- WDR33 (WD repeat domain 33)
- ZDHHC8 (zDHHC palmitoyltransferase 8)

Weak evidence from HITS-CLIP, PMID 21572407 (1):
- NACC2 (NACC family member 2)

Weak evidence from HITS-CLIP, PMID 22927820 (1):
STAC2

Weak evidence from HITS-CLIP, PMID 23313552 (17):
- CPS1 (carbamoyl-phosphate synthase 1)
- ENAH (ENAH actin regulator)
- HMGB1 (high mobility group box 1)
- HPSE (heparanase)
- KIAA0930 (KIAA0930)
- MBD1 (methyl-CpG binding domain protein 1)
- MDGA1 (MAM domain containing glycosylphosphatidylinositol anchor 1)
- MRPL37 (mitochondrial ribosomal protein L37)
- MSH3 (mutS homolog 3)
- MYO1F (myosin IF)
- PI4K2B (phosphatidylinositol 4-kinase type 2 beta)
- PTPN4 (protein tyrosine phosphatase non-receptor type 4)
- SANBR (SANT and BTB domain regulator of CSR)
- SETD1A (SET domain containing 1A, histone lysine methyltransferase)
- SLC39A1 (solute carrier family 39 member 1)
- SPEM1 (spermatid maturation 1)
- WWC1 (WW and C2 domain containing 1)

Weak evidence from HITS-CLIP, PMID 23706177 (1):
SHH

Weak evidence from HITS-CLIP, PMID 23824327 (44):
KCNK10, HSPA4L, MGAT5, ATXN1, AGMAT, SEC23B, SPN, CCN6, SRCAP, GTF2H2C, SLC16A9, NDUFV3, GRAP2, GTPBP10, TIPE1, EIF2B2, IRGQ, MGLL, LNPK, ISG20L2, GINM1, VDAC2, PDRG1, GPR45, MFSD2A,
NIPAL1, RANGAP1, HM13, WDR53, KREMEN1, DNASE2, PIGM, SUGT1, PIGG, MON1B, FAXC, PGK1, LRRD1, NUP62, USP49, PLCE1, C1orf220, AAK1, HAUS2

Weak evidence from HITS-CLIP, PMID 28735896 (1):
CEACAM19

Weak evidence from PAR-CLIP, PMID 20371350 (1):
GHITM

Weak evidence from PAR-CLIP, PMID 21572407 (2):
- YTHDC1 (YTH N6-methyladenosine RNA binding protein C1)
- G3BP2 (G3BP stress granule assembly factor 2)

Weak evidence from PAR-CLIP, PMID 22012620 (8):
- BCL2L1 (BCL2 like 1)
- NHLRC4 (NHL repeat containing 4)
- PABPN1L (PABPN1 like, cytoplasmic)
- POU2F1 (POU class 2 homeobox 1)
- SMPDL3B (sphingomyelin phosphodiesterase acid like 3B)
- TRPC5 (transient receptor potential cation channel subfamily C member 5)
- ZBTB46 (zinc finger and BTB domain containing 46)
- ZNF649 (zinc finger protein 649)

Weak evidence from PAR-CLIP, PMID 22100165 (1):
FBXO48

Weak evidence from PAR-CLIP, PMID 22291592 (1):
- STK40 (serine/threonine kinase 40)

Weak evidence from PAR-CLIP, PMID 23446348 (4):
STX17, ZNF783, MAP3K20, KMT2D

Weak evidence from PAR-CLIP, PMID 23592263 (7):
VAV3, EFNA1, HIC1, GSE1, LRFN1, IGFBP5, BSCL2

Weak evidence from PAR-CLIP, PMID 23708386 (1):
- TOGARAM2 (TOG array regulator of axonemal microtubules 2)

Weak evidence from PAR-CLIP, PMID 24398324 (2):
CCDC71L, MKNK2

Weak evidence from PAR-CLIP, PMID 26701625 (8):
FBRS, GET3, GRB2, MAP4, MEX3D, NFIC, SZRD1, UBALD2

Weak evidence from PAR-CLIP, PMID 27292025 (3):
- EMC10 (ER membrane protein complex subunit 10)
- KDM6B (lysine demethylase 6B)
- CENPI (centromere protein I)
